Folylpolyglutamate synthase, mitochondrial (gene FPGS, UniProt Q05932, HMDBP00849, locus 9q34.1); also called FPGS, Folylpoly-gamma-glutamate synthetase, Tetrahydrofolate synthase, Tetrahydrofolylpolyglutamate synthase

Organism: Homo sapiens
Type: enzyme
EC: 6.3.2.17
Location: Cytoplasm; Mitochondrion
General function: Involved in tetrahydrofolylpolyglutamate synthase activity
Specific function: Catalyzes conversion of folates to polyglutamate derivatives allowing concentration of folate compounds in the cell and the intracellular retention of these cofactors, which are important substrates for most of the folate-dependent enzymes that are involved in one-carbon transfer reactions involved in purine, pyrimidine and amino acid synthesis. Unsubstitued reduced folates are the preferred substrates. Metabolizes methotrexate (MTX) to polyglutamates.

Reactions
Adenosine triphosphate + tetrahydropteroyl-(gamma-Glu)(n) + Glutamic acid = ADP+Phosphate + tetrahydropteroyl-(gamma-Glu)(n + 1) (experimental data)
reaction R00942 (experimental data)
reaction R02237 (experimental data)
reaction R04241 (experimental data)

Pathways
Folate biosynthesis (map00790); Folate malabsorption, hereditary (SMP00724); Methotrexate Action Pathway (SMP00432); Methylenetetrahydrofolate Reductase Deficiency (MTHFRD) (SMP00543); One carbon pool by folate (map00670); Pterine Biosynthesis (SMP00005); tetrahydrofolylpolyglutamate biosynthesis

Associated metabolites
L-Glutamic acid (PMID 16686541, 16990006); Adenosine triphosphate; Dihydrofolic acid; ADP; 7,8-Dihydropteroic acid; Phosphate; Tetrahydrofolic acid; Famotidine; Tetrahydrofolyl-[Glu](2); Tetrahydrofolyl-[Glu](n); Raltitrexed (PMID 11916544); Methotrexate (PMID 17586865)

Gene Ontology
Biological process: folic acid metabolic process; nucleobase-containing compound metabolic process; one-carbon metabolic process
Cellular component: mitochondrial matrix; cytosol; mitochondrial inner membrane
Function: catalytic activity; ligase activity, forming carbon-nitrogen bonds; acid-amino acid ligase activity; ligase activity; atp binding; adenyl ribonucleotide binding; adenyl nucleotide binding; purine nucleoside binding; nucleoside binding; binding; tetrahydrofolylpolyglutamate synthase activity
Molecular function: tetrahydrofolylpolyglutamate synthase activity; ATP binding
Process: folic acid and derivative biosynthetic process; metabolic process; folic acid and derivative metabolic process; cellular aromatic compound metabolic process; cellular metabolic process; biosynthetic process

References
PMID 15489334, PMID 15164053, PMID 1409616, PMID 7721888, PMID 8521387, PMID 3828320